Type: peptide

Targets:
- V1A receptor [AVPR1A] (antagonist; pKi 8.1; human; PMID 9322919)
- V1B receptor [AVPR1B] (antagonist; pKi 4.5; human; PMID 9322919)
- V2 receptor [AVPR2] (antagonist; pKi 5.2; human; PMID 9322919)

Ligand: d(CH2)5[Tyr(Me)2,Thr4]OVT